HELLS: innate immunity interactions
Curated in InnateDB. Organism: Homo sapiens.

E2F1 interacts with HELLS (physical association; HELLS dna). chromatin immunoprecipitation assay, glioblastoma cell line, PMID 28042322